Compound: Theogallin
KEGG compound C10834

## Properties
- Formula: C14H16O10
- Exact mass: 344.0743
- Mol weight: 344.27

## Cross-references
- CAS: 17365-11-6
- PubChem: 13017
- ChEBI: 9522
- KNApSAcK: C00002676
- J-GLOBAL: J93.943I
